Organism: Homo sapiens

Complexes listed under this subunit:
- [this subunit] x2 [PDB; PDB:2vxp, PDB:5nv6, PDB:7asc, PDB:8hia, PDB:8hga]

Subunit: TGFBI